Ligand: LIN7B
Organism: Homo sapiens
Protein name: Protein lin-7 homolog B

Receptors in cell-cell communication lists:
- AQP1 (Aquaporin-1): listed by Cellinker (via LIANA), NicheNet v2
- KCNJ4 (Inward rectifier potassium channel 4): listed by NicheNet v2